Pathway figure: Later, Abbiati and Arcadi reported the Pd/Cu-catalyzed synthesis of 4-substituted-2-phenylimidazoles 5-143 via an arylative cyclization of N-propargyl-benzylamidines 5-142 with aryl iodides
Paper: Transition Metal-Mediated Synthesis of Monocyclic Aromatic Heterocycles. Anton V. Gulevich, et al. Chem Rev. ;113(5):3084-3213. PMC3650130, Scheme 365
Text mining of the figure suggests these Homo sapiens genes: CUL4B, CUL4A, CUL7, CUL3, CUL5, CUL2, AR, CUL1

Caption: Later, Abbiati and Arcadi reported the Pd/Cu-catalyzed synthesis of 4-substituted-2-phenylimidazoles 5-143 via an arylative cyclization of N-propargyl-benzylamidines 5-142 with aryl iodides. The reaction most likely proceeds via intermolecular aminopalladation (5-144) to produce cyclic intermediate 5-145, followed by a reductive elimination and aromatization of the intermediate 5-146 (). On the other hand, the Sonogashira reaction and subsequent cycloisomerisation could be an alternative pathway for this transformation.
